Complex: STAGA complex
Species: Homo sapiens
Database: CORUM
Description: This complex is a coactivator required for transcription of a subset of RNA polymerase II-dependent genes.
Synonyms: STAGA coactivator complex; SPT3-TAF9-GCN5 acetyltransferase complex
Functions: histone acetyltransferase activity; nucleus; DNA topological change; DNA damage response; positive regulation of DNA-templated transcription; chromosome organization
Purification: anti bait coimmunoprecipitation
Reference: PMID 15115762

Subunits (13):
- ATXN7 (ataxin 7): Ataxin-7
- KAT2A (lysine acetyltransferase 2A): Histone acetyltransferase KAT2A
- SF3B3 (splicing factor 3b subunit 3): Splicing factor 3B subunit 3
- SUPT3H (SPT3 homolog, SAGA and STAGA complex component): Transcription initiation protein SPT3 homolog
- SUPT7L (SPT7 like, STAGA complex subunit gamma): STAGA complex 65 subunit gamma
- TADA1 (transcriptional adaptor 1): Transcriptional adapter 1
- TADA3 (transcriptional adaptor 3): Transcriptional adapter 3
- TAF10 (TATA-box binding protein associated factor 10): Transcription initiation factor TFIID subunit 10
- TAF12 (TATA-box binding protein associated factor 12): Transcription initiation factor TFIID subunit 12
- TAF5L (TATA-box binding protein associated factor 5 like): TAF5-like RNA polymerase II p300/CBP-associated factor-associated factor 65 kDa subunit 5L
- TAF6L (TATA-box binding protein associated factor 6 like): TAF6-like RNA polymerase II p300/CBP-associated factor-associated factor 65 kDa subunit 6L
- TAF9 (TATA-box binding protein associated factor 9): Transcription initiation factor TFIID subunit 9
- TRRAP (transformation/transcription domain associated protein): Transformation/transcription domain-associated protein
